A KEGG ortholog group

## Pathways
  Ribosome biogenesis in eukaryotes (map03008)

## Diseases
  Aplasia cutis congenita (H01896)

## Functional classification
  KEGG Orthology (KO) > Brite Hierarchies > Protein families: genetic information processing > Ribosome biogenesis
  Ribosome biogenesis > Eukaryotic type > 90S particles > GTPase

Name of this ortholog: ribosome biogenesis protein BMS1
KEGG ortholog K14569
Symbol: BMS1

## Genes in model organisms
  Homo sapiens (human): BMS1
  Mus musculus (house mouse): Bms1
  Drosophila melanogaster (fruit fly): CG7728
  Caenorhabditis elegans (nematode): Y61A9LA.10
  Saccharomyces cerevisiae (budding yeast): BMS1
  Arabidopsis thaliana (thale cress): AT1G06720
  Rattus norvegicus (rat): Bms1
  Danio rerio (zebrafish): bms1
  Schizosaccharomyces pombe (fission yeast): bms1
  Oryza sativa japonica (Japanese rice): 4332742

## References
  Wegierski T et al. Bms1p, a G-domain-containing protein, associates with Rcl1p and is required for 18S rRNA biogenesis in yeast. RNA 7:1254-67 (2001) doi:10.1017/s1355838201012079
